Organism: Homo sapiens

Regulation collected from pathway and interaction resources:
- MAD2L1 (Mitotic spindle assembly checkpoint protein MAD2A) inhibits [this gene product] [BioGRID, DIP, HINT, HPRD, IntAct, LMPID, Lit-BM-17, SPIKE; PMID 10700282, 14607335, 15182668, 17443180, 25092294, 17443186, 18318601, 19143472, 20212161, 21041666, 21300909, 25383541, 11438673, 11702782, 11707408, 11804586, 12456649, 14561775, 15525512, 15694304, 16525508, 18022367, 20088965, 21407176, 21772247, 22340593, 23007648, 23791783, 24581499, 26496610, 26912231, 27509861, 27522463, 28096334, 29973720, 31118282, 31588029, 32307883, 33384373, 33961781, 37926298, 9628895, 9637688, 9736712, 11274370, 12196507, 16497171, 17360335, 18592005, 18794143, 18997788, 19098431, 19826003, 20054826, 20081372, 20360068, 20512932, 21335556, 21525009, 21743465, 21926987, 22100920, 23239745, 23443559, 23643811, 23754430, 24151075, 24464857, 25012665, 25306918, 25482201, 25669885, 25673878, 25750436, 26811472, 26986935, 16647857, 16189514]
- BUB1B (Mitotic checkpoint serine/threonine-protein kinase BUB1 beta) inhibits (majority of sources) or activates [this gene product] [ELM, HINT, HPRD, IntAct, LMPID, Lit-BM-17, PhosphoPoint, SIGNOR, SPIKE, Wang; PMID 23091007, 25505175, 25669885, 27509861, 11030144, 11702782, 11907259, 19407811, 20212161, 21300909, 21407176, 22000412, 23345399, 23791783, 24581499, 25246557, 25383541, 25482201, 25502805, 25852190, 26912231, 27522463, 28096334, 29432156, 32307883, 32707033, 33961781, 35271311, 37926298, 11274370, 11535616, 25241761, 31515488, 22193957, 12196507, 17360335, 17598981, 18591651, 18997788, 19098431, 19820702, 20360068, 20512932, 20733051, 21926987, 21937719, 22100920, 22566641, 23239745, 23443559, 23643811, 24151075, 24464857, 25012665, 25306918, 25673878, 25750436, 25833949, 26811472, 26986935, 27114510, 15525512, 16647857]
- CCNB1 (G2/mitotic-specific cyclin-B1) acts on [this gene product] [ACSN, HINT; PMID 15840442, 16123593, 11804586, 12956947, 14701726, 17360335, 19820702, 19826003, 20080579, 20383333, 20733055, 22014574, 22193957, 23007861, 23091007, 23288039, 23791783, 24151075, 25161877, 25246557, 25306923, 25482201, 25505175, 25825779, 26387737, 26912231, 27522463, 31230944, 31455778, 32152539, 33082289, 36001690]
- CDC27 (Cell division cycle protein 27 homolog) activates [this gene product] [BioGRID, ELM, HINT, HPRD, IntAct, LMPID, SPIKE, Wang; PMID 25156254, 12956947, 17443180, 17443186, 20212161, 20951947, 21300909, 22014574, 22193957, 24781523, 25246557, 27114510, 27120157, 27509861, 27522463, 31455778, 32307883, 35271311, 9734353, 12196507, 14561775, 9637688, 9736712, 16189514]
- CDK1 (Cyclin-dependent kinase 1) inhibits [this gene product] [ACSN, BioGRID, HINT, NetworKIN, REACH, SIGNOR, Sparser; PMID 12124778, 15279786, 15840442, 15917306, 16123593, 17303408, 17660363, 18590585, 19652693, 7575488, 10799291, 26912231, 36001690, 17570479, 29971233]
- BUB1 (Mitotic checkpoint serine/threonine-protein kinase BUB1) inhibits (majority of sources) or activates [this gene product] [ELM, HINT, HPRD, HPRD-phos, PhosphoPoint, PhosphoSite, REACH, RLIMS-P, SIGNOR, SPIKE, Sparser, Wang, iPTMnet, phosphoELM; PMID 25669885, 26496610, 26912231, 31118282, 33961781, 15525512, 18669648, 18767875, 19413330, 18995837, 26811472, 21439394]
- FBXO5 (F-box only protein 5) inhibits [this gene product] [ACSN, HPRD, SPIKE, Wang; PMID 15279786, 17303408, 17660363, 18590585, 7575488, 11389834, 11976684, 11988738, 15678131, 16189514]
- PLK1 (Serine/threonine-protein kinase PLK1) inhibits [this gene product] [ACSN, HINT, PhosphoSite, REACH, RLIMS-P, SIGNOR, Sparser, iPTMnet; PMID 18931676, 19270156, 19622404, 19686080, 23643811, 26912231, 29167309, 33280275, 33310066]
- E2F1 (Transcription factor E2F1) acts on [this gene product] [ACSN, BioGRID; PMID 15279786, 17303408, 17660363, 18590585, 7575488, 20948288]
- MAD2L2 (Mitotic spindle assembly checkpoint protein MAD2B) inhibits [this gene product] [HINT, HPRD, SIGNOR, SPIKE; PMID 11459826, 17719540, 20074045]
- NEK2 (Serine/threonine-protein kinase Nek2) activates [this gene product] [HINT, SIGNOR; PMID 25306918, 32307883, 20034488]
- RASSF1 (Ras association domain-containing protein 1) inhibits [this gene product] [BioGRID, HPRD, SPIKE; PMID 14743218, 19276349, 17145710]
- AURKA (Aurora kinase A) acts on [this gene product] [BioGRID, HINT, HPRD, PhosphoPoint; PMID 10377410, 22340593]
- CCNB2 (G2/mitotic-specific cyclin-B2) acts on [this gene product] [ACSN; PMID 15840442, 16123593]
- E2F3 (Transcription factor E2F3) activates [this gene product] [ACSN, SPIKE; PMID 15574595, 18319725]
- E2F4 (Transcription factor E2F4) activates [this gene product] [ACSN, SPIKE; PMID 15574595, 18319725]
- CCNB1+CDK1 complex activates [this gene product] [SPIKE; PMID 18319725]
- CCT2+CCT3+CCT4+CCT5+CCT6A+CCT7+CCT8+TCP1 complex activates [this gene product] [SIGNOR; PMID 36185250]
- CDK2 (Cyclin-dependent kinase 2) inhibits [this gene product] [SIGNOR; PMID 26960431]
- CDK5RAP2 (CDK5 regulatory subunit-associated protein 2) inhibits [this gene product] [SIGNOR; PMID 19282672]
- MXI1 (Max-interacting protein 1) activates [this gene product] [SPIKE, Wang; PMID 18022367]
- TBK1 (Serine/threonine-protein kinase TBK1) inhibits [this gene product] [SIGNOR; PMID 33310066]
- TGFBR1 (TGF-beta receptor type-1) acts on [this gene product] [HPRD, PhosphoPoint; PMID 15761153]
- TP53 (Cellular tumor antigen p53) inhibits [this gene product] [SPIKE; PMID 19273532]
- Signalling regulators without a cited paper, each activates [this gene product]: ADRM1, CHP1, CHP2, HSPB1, IDE, PAAF1, POMP, PPP3CA, PPP3CB, PPP3CC, PPP3R1, PPP3R2, PSMA1, PSMA2, PSMA3, PSMA4, PSMA5, PSMA6, PSMA7, PSMA8, PSMB1, PSMB10, PSMB11, PSMB2, PSMB3, PSMB4, PSMB5, PSMB6, PSMB7, PSMB8, PSMB9, PSMC1, PSMC2, PSMC3, PSMC4, PSMC5, PSMC6, PSMD1, PSMD10, PSMD11, PSMD12, PSMD13, PSMD14, PSMD2, PSMD3, PSMD4, PSMD5, PSMD6, PSMD7, PSMD8, PSMD9, PSME1, PSME2, PSME3, PSME4, PSMF1, RAD23B, SEM1, SLC10A2, TRIP12, UBE2D1, UBE2E1, UBE3A, UBE3C, UBQLN1, UBR1, UBXN1, UCHL5 [Wang]
- Signalling regulators without a cited paper, each inhibits [this gene product]: FBXO43 [Wang]
- AR (Androgen receptor) regulates transcription of [this gene product] [HTRIdb; PMID 20610535]
- EGR1 (Early growth response protein 1) represses transcription of [this gene product] [ExTRI, GEREDB, NTNU.Curated, PAZAR, DoRothEA confidence D; PMID 17372985]
- MYC (Myc proto-oncogene protein) induces transcription of [this gene product] [ExTRI, NTNU.Curated; PMID 18798339]
- OLIG2 (Oligodendrocyte transcription factor 2) induces transcription of [this gene product] [Pavlidis2021; PMID 27165742]
- PHF8 (Histone lysine demethylase PHF8) induces transcription of [this gene product] [TRRUST; PMID 23979597]
- YBX1 (Y-box-binding protein 1) represses transcription of [this gene product] [TRRUST, DoRothEA confidence D; PMID 20596676]
- Phosphorylation at Ser41 by BUB1 [HPRD, KEA, PhosphoSite, SIGNOR, phosphoELM; PMID 15525512, 18669648, 19413330]
- Phosphorylation at Ser72 by BUB1 [HPRD, KEA, PhosphoSite, SIGNOR, phosphoELM; PMID 15525512, 18767875]
- Phosphorylation at Ser92 by BUB1 [HPRD, KEA, PhosphoSite, SIGNOR, Sparser; PMID 15525512, 26912231]
- Phosphorylation at Ser153 by BUB1 [HPRD, KEA, PhosphoSite, REACH, RLIMS-P, SIGNOR, Sparser; PMID 15525512, 18995837, 21439394, 26912231]
- Phosphorylation at Thr157 by BUB1 [HPRD, KEA, PhosphoSite, SIGNOR; PMID 15525512]
- Phosphorylation at Ser161 by BUB1 [HPRD, KEA, PhosphoSite, SIGNOR; PMID 15525512]
- Phosphorylation at Ser170 by PLK1 [PhosphoSite, REACH, RLIMS-P, SIGNOR, Sparser; PMID 23643811]
- Binding partners, no direction known: APP [HINT, InnateDB; PMID 21244100, 21832049]; [this gene product] [HINT, HPRD; PMID 10377410, 21937719, 23007861, 23091007, 26912231, 27509861, 29432156, 32307883]; SPATC1 [HPRD, Lit-BM-17; PMID 15280373]; YARS2 [HINT, IntAct, SPIKE; PMID 17353931, 33961781, 17145710]

Intercellular roles and location: intracellular

Target: CDC20
Identifier: Q12834
Protein name: Cell division cycle protein 20 homolog